Pathway: L-tryptophan degradation via kynurenine pathway
Organism: Paraburkholderia phymatum (strain DSM 17167 / CIP 108236 / LMG 21445 / STM815) (Burkholderia phymatum)

Class: Amino-acid degradation

Sub-pathway: L-kynurenine from L-tryptophan
Step 2 of 2: Kynurenine formamidase, gene kynB (Bphy_0508), UniProt B2JDS4, EC 3.5.1.9
  N-formyl-L-kynurenine + H2O = L-kynurenine + formate + H(+) [RHEA:13009]
  Cofactors: Zn(2+)
  Evidence for the pathway: by sequence model
